Oxidative Phosphorylation in Escherichia coli str. K-12 substr. MG1655
Subsystem of Ecoli-GEM, a genome-scale metabolic model of Escherichia coli str. K-12 substr. MG1655. It holds 52 reactions and 103 genes.

1. ATP synthase (four protons for one ATP) (periplasm) (ATPS4rpp), EC 3.6.3.14
   ADP [cytosol] + 4 H+ [periplasm] + Phosphate [cytosol] <=> ATP [cytosol] + H2O [cytosol] + 3 H+ [cytosol]
   Genes: (atpI and atpC and atpG and atpH and atpA and atpD and atpB and atpF and atpE) or (atpC and atpG and atpH and atpA and atpD and atpB and atpF and atpE)
   MetaNetX MNXR96136

2. Gamma-butyrobetainyl-CoA: carnitine CoA transferase (CRNBTCT), EC 2.8.3.21
   Gamma-butyrobetainyl-CoA + L-Carnitine <=> L-Carnitinyl-CoA + Gamma-butyrobetaine  (cytosol)
   Genes: caiB
   Rhea 28420, 28418; KEGG R10644; MetaNetX MNXR96894

3. Carnitine-CoA racemase (CRNCAR), EC 5.1.1
   L-Carnitinyl-CoA <=> D-carnitinyl-CoA  (cytosol)
   Genes: caiD
   Rhea 30541, 30542; MetaNetX MNXR96896

4. Crotonobetainyl-CoA: carnitine CoA transferase (CRNCBCT), EC 2.8.3.21
   L-Carnitine + Crotonobetainyl-CoA <=> L-Carnitinyl-CoA + Crotonobetaine  (cytosol)
   Genes: caiB
   Rhea 28527, 28529; KEGG R10643; MetaNetX MNXR96899

5. Carnityl-CoA dehydratse (CRNCDH), EC 4.2.1.149
   L-Carnitinyl-CoA <=> Crotonobetainyl-CoA + H2O  (cytosol)
   Genes: caiD
   Rhea 28339, 28341; KEGG R10675; MetaNetX MNXR96900

6. Crotonobetaine-CoA Ligase (CTBTCAL2)
   ATP + CoA + Crotonobetaine => ADP + Crotonobetainyl-CoA + Phosphate  (cytosol)
   Genes: caiC
   Rhea 30081, 30079; MetaNetX MNXR96937

7. Carnitine-CoA Ligase (CRNCAL2)
   ATP + CoA + L-Carnitine => ADP + L-Carnitinyl-CoA + Phosphate  (cytosol)
   Genes: caiC
   MetaNetX MNXR96895

8. D-Carnitine-CoA Ligase (CRNDCAL2)
   ATP + CoA + D-Carnitine => ADP + D-carnitinyl-CoA + Phosphate  (cytosol)
   Genes: caiC
   Rhea 30544, 30543; MetaNetX MNXR96901

9. Cytochrome oxidase bd (ubiquinol-8: 2 protons) (periplasm) (CYTBDpp)
   2 H+ [cytosol] + 0.5 O2 [cytosol] + Ubiquinol-8 [cytosol] => H2O [cytosol] + 2 H+ [periplasm] + Ubiquinone-8 [cytosol]
   Genes: (appC and appB) or (cydB and cydA and cydX)
   MetaNetX MNXR97031

10. Cytochrome oxidase bo3 (ubiquinol-8: 4 protons) (periplasm) (CYTBO3_4pp)
   4 H+ [cytosol] + 0.5 O2 [cytosol] + Ubiquinol-8 [cytosol] => H2O [cytosol] + 4 H+ [periplasm] + Ubiquinone-8 [cytosol]
   Genes: cyoA and cyoB and cyoD and cyoC
   MetaNetX MNXR97036

11. Formate dehydrogenase (quinone-8) (periplasm) (FDH4pp)
   Formate [periplasm] + 2 H+ [cytosol] + Ubiquinone-8 [cytosol] => CO2 [periplasm] + H+ [periplasm] + Ubiquinol-8 [cytosol]
   Genes: (fdoH and fdoG and fdoI) or (fdnG and fdnI and fdnH)
   Rhea 29077, 29075; MetaNetX MNXR99478

12. Glycerol-3-phosphate dehydrogenase (ubiquinone-8) (G3PD5)
   Glycerol 3-phosphate + Ubiquinone-8 => Dihydroxyacetone phosphate + Ubiquinol-8  (cytosol)
   Genes: (glpC and glpB and glpA) or glpD
   Rhea 28753, 28752; MetaNetX MNXR99880

13. Glucose dehydrogenase (ubiquinone-8 as acceptor) (periplasm) (GLCDpp)
   D-Glucose [periplasm] + H2O [periplasm] + Ubiquinone-8 [cytosol] => D-Gluconate [periplasm] + H+ [periplasm] + Ubiquinol-8 [cytosol]
   Genes: gcd or yliI
   MetaNetX MNXR100177

14. Hydrogenase (ubiquinone-8: 2 protons) (periplasm) (HYD1pp)
   Hydrogen [cytosol] + 2 H+ [cytosol] + Ubiquinone-8 [cytosol] => 2 H+ [periplasm] + Ubiquinol-8 [cytosol]
   Genes: (hyaB and hyaC and hyaA) or (hybC and hybO and hybA and hybB) or (hycD and hycC and hycB and hycF and hycE and hycG)
   Rhea 29062, 29061; MetaNetX MNXR100753

15. D-lactate dehydrogenase (LDH_D2)
   D-Lactate + Ubiquinone-8 => Pyruvate + Ubiquinol-8  (cytosol)
   Genes: dld
   Rhea 29081, 29080; MetaNetX MNXR101039

16. Pyruvate oxidase (POX)
   H2O + Pyruvate + Ubiquinone-8 => Acetate + CO2 + Ubiquinol-8  (cytosol)
   Genes: poxB
   Rhea 29168, 29170; MetaNetX MNXR103067

17. L-Lactate dehydrogenase (ubiquinone) (L_LACD2), EC 1.1.2.3
   L-Lactate + Ubiquinone-8 => Pyruvate + Ubiquinol-8  (cytosol)
   Genes: (ykgG and ykgE and ykgF) or lldD
   MetaNetX MNXR101273

18. NADH dehydrogenase (ubiquinone-8 & 3 protons) (periplasm) (NADH16pp), EC 1.6.5.3
   4 H+ [cytosol] + NADH [cytosol] + Ubiquinone-8 [cytosol] => 3 H+ [periplasm] + NAD+ [cytosol] + Ubiquinol-8 [cytosol]
   Genes: nuoK and nuoM and nuoF and nuoH and nuoL and nuoA and nuoN and nuoB and nuoG and nuoI and nuoC and nuoJ and nuoE
   MetaNetX MNXR101864

19. NADH dehydrogenase (ubiquinone-8 ) (NADH5)
   H+ + NADH + Ubiquinone-8 => NAD+ + Ubiquinol-8  (cytosol)
   Genes: ndh or kefF or yieF or wrbA
   Rhea 29109, 29107; MetaNetX MNXR101872

20. NADPH Quinone Reductase (Ubiquinone-8) (NADPHQR2)
   H+ + NADPH + Ubiquinone-8 => NADP+ + Ubiquinol-8  (cytosol)
   Genes: mdaB
   Rhea 29114, 29112; MetaNetX MNXR101891

21. NAD transhydrogenase (NADTRHD), EC 1.6.1.3, 1.6.1.2, 1.6.1.1
   NAD+ + NADPH => NADH + NADP+  (cytosol)
   Genes: sthA
   Rhea 11692, 11695; KEGG R00112; MetaNetX MNXR101898

22. Nitrate reductase (Ubiquinol-8) (periplasm) (NO3R1pp)
   2 H+ [cytosol] + Nitrate [cytosol] + Ubiquinol-8 [cytosol] => H2O [cytosol] + 2 H+ [periplasm] + Nitrite [cytosol] + Ubiquinone-8 [cytosol]
   Genes: (narY and narZ and narW and narV) or (narG and narI and narJ and narH)
   Rhea 29149, 29148; MetaNetX MNXR101986

23. Nitrite Reductase (NADH) (NTRIR2x), EC 1.7.1.4, 1.7.1.15
   5 H+ + 3 NADH + Nitrite => 2 H2O + 3 NAD+ + Ammonium  (cytosol)
   Genes: nirD and nirB
   Rhea 24629, 24628; KEGG R00787; MetaNetX MNXR102062

24. Polyphosphate kinase (PPK)
   ATP + Phosphate => ADP + Diphosphate  (cytosol)
   Genes: ppk

25. Polyphosphate kinase (PPK2)
   ATP + Diphosphate => ADP + Inorganic triphosphate  (cytosol)
   Genes: ppk

26. Quinol monooxygenase (Ubiquinol-8) (QMO2)
   2 O2 + Ubiquinol-8 => 2 H+ + 2 Superoxide anion + Ubiquinone-8  (cytosol)
   Genes: ygiN
   Rhea 29176, 29178; MetaNetX MNXR103392

27. Succinate dehydrogenase (irreversible) (SUCDi)
   Ubiquinone-8 + Succinate => Fumarate + Ubiquinol-8  (cytosol)
   Genes: sdhC and sdhD and sdhA and sdhB
   Rhea 29190, 29189; MetaNetX MNXR99641

28. NAD(P) transhydrogenase (periplasm) (THD2pp), EC 1.6.1.1
   H+ [periplasm] + NADH [cytosol] + NADP+ [cytosol] => H+ [cytosol] + NAD+ [cytosol] + NADPH [cytosol]
   Genes: pntB and pntA
   MetaNetX MNXR104805

29. Thioredoxin reductase (NADPH) (TRDR), EC 1.8.1.9, 1.6.4.5
   H+ + NADPH + Oxidized thioredoxin => NADP+ + Reduced thioredoxin  (cytosol)
   Genes: (trxB and trxA) or (trxC and trxB)
   KEGG R02016; MetaNetX MNXR104766

30. Cytochrome oxidase bd (menaquinol-8: 2 protons) (periplasm) (CYTBD2pp)
   2 H+ [cytosol] + Menaquinol 8 [cytosol] + 0.5 O2 [cytosol] => H2O [cytosol] + 2 H+ [periplasm] + Menaquinone 8 [cytosol]
   Genes: appC and appB
   MetaNetX MNXR97032

31. Formate Dehydrogenase (menaquinone-8) (periplasm) (FDH5pp)
   Formate [periplasm] + 2 H+ [cytosol] + Menaquinone 8 [cytosol] => CO2 [periplasm] + H+ [periplasm] + Menaquinol 8 [cytosol]
   Genes: (fdnG and fdnI and fdnH) or (fdoH and fdoG and fdoI)
   MetaNetX MNXR99480

32. Dimethyl sulfoxide reductase (Menaquinol 8) (DMSOR1)
   Dimethyl sulfoxide + Menaquinol 8 => Dimethyl sulfide + H2O + Menaquinone 8  (cytosol)
   Genes: (ynfG and ynfH and ynfF and ynfE) or (dmsB and dmsC and dmsA)
   Rhea 29206, 29203; MetaNetX MNXR97529

33. Glycerol-3-phosphate dehydrogenase (menaquinone-8) (G3PD6)
   Glycerol 3-phosphate + Menaquinone 8 => Dihydroxyacetone phosphate + Menaquinol 8  (cytosol)
   Genes: glpC and glpB and glpA
   Rhea 29223, 29226; MetaNetX MNXR99881

34. Dimethyl sulfoxide reductase (Menaquinol 8) (periplasm) (DMSOR1pp)
   Dimethyl sulfoxide [periplasm] + Menaquinol 8 [cytosol] => Dimethyl sulfide [periplasm] + H2O [periplasm] + Menaquinone 8 [cytosol]
   Genes: torZ and torY
   MetaNetX MNXR97530

35. Hydrogenase (menaquinone8: 2 protons) (periplasm) (HYD2pp)
   Hydrogen [cytosol] + 2 H+ [cytosol] + Menaquinone 8 [cytosol] => 2 H+ [periplasm] + Menaquinol 8 [cytosol]
   Genes: (hyaB and hyaC and hyaA) or (hybC and hybO and hybA and hybB)
   Rhea 29052, 29051; MetaNetX MNXR100754

36. Nitrate reductase (Menaquinol-8) (periplasm) (NO3R2pp)
   2 H+ [cytosol] + Menaquinol 8 [cytosol] + Nitrate [cytosol] => H2O [cytosol] + 2 H+ [periplasm] + Menaquinone 8 [cytosol] + Nitrite [cytosol]
   Genes: (narY and narZ and narW and narV) or (narG and narI and narJ and narH)
   Rhea 29141, 29142; MetaNetX MNXR101988

37. L-Lactate dehydrogenase (menaquinone) (L_LACD3), EC 1.1.2.3
   L-Lactate + Menaquinone 8 => Menaquinol 8 + Pyruvate  (cytosol)
   Genes: (ykgE and ykgG and ykgF) or lldD
   MetaNetX MNXR101275

38. Quinol monooxygenase (menaquinol 8) (QMO3)
   Menaquinol 8 + 2 O2 => 2 H+ + Menaquinone 8 + 2 Superoxide anion  (cytosol)
   Genes: ygiN
   Rhea 29186, 29184; MetaNetX MNXR103393

39. NADH dehydrogenase (menaquinone-8 & 0 protons) (NADH10)
   H+ + Menaquinone 8 + NADH => Menaquinol 8 + NAD+  (cytosol)
   Genes: ndh or yieF or kefF or wrbA
   Rhea 29243, 29246; MetaNetX MNXR101863

40. Trimethylamine N-oxide reductase (menaquinol 8) (TMAOR1)
   H+ + Menaquinol 8 + Trimethylamine N-oxide => H2O + Menaquinone 8 + Trimethylamine  (cytosol)
   Genes: (dmsB and dmsC and dmsA) or (ynfG and ynfH and ynfF and ynfE)
   Rhea 29281, 29282; MetaNetX MNXR104878

41. NADH dehydrogenase (menaquinone-8 & 3 protons) (periplasm) (NADH17pp), EC 1.6.5.3
   4 H+ [cytosol] + Menaquinone 8 [cytosol] + NADH [cytosol] => 3 H+ [periplasm] + Menaquinol 8 [cytosol] + NAD+ [cytosol]
   Genes: nuoK and nuoM and nuoF and nuoH and nuoL and nuoA and nuoN and nuoB and nuoG and nuoI and nuoC and nuoJ and nuoE
   MetaNetX MNXR101865

42. Trimethylamine N-oxide reductase (menaquinol 8) (periplasm) (TMAOR1pp)
   H+ [periplasm] + Menaquinol 8 [cytosol] + Trimethylamine N-oxide [periplasm] => H2O [periplasm] + Menaquinone 8 [cytosol] + Trimethylamine [periplasm]
   Genes: (torA and torC) or (torZ and torY)
   MetaNetX MNXR104879

43. NADPH Quinone Reductase (Menaquinone-8) (NADPHQR3)
   H+ + Menaquinone 8 + NADPH => Menaquinol 8 + NADP+  (cytosol)
   Genes: mdaB
   Rhea 29116, 29115; MetaNetX MNXR101892

44. Dimethyl sulfoxide reductase (Demethylmenaquinol 8) (DMSOR2)
   2-Demethylmenaquinol 8 + Dimethyl sulfoxide => 2-Demethylmenaquinone 8 + Dimethyl sulfide + H2O  (cytosol)
   Genes: dmsB and dmsC and dmsA
   Rhea 30589, 30587; MetaNetX MNXR97531

45. Glycerol-3-phosphate dehydrogenase (demethylmenaquinone-8) (G3PD7), EC 1.1.99.5
   2-Demethylmenaquinone 8 + Glycerol 3-phosphate => 2-Demethylmenaquinol 8 + Dihydroxyacetone phosphate  (cytosol)
   Genes: glpC and glpB and glpA
   MetaNetX MNXR99882

46. Dimethyl sulfoxide reductase (Demethylmenaquinol 8) (periplasm) (DMSOR2pp)
   2-Demethylmenaquinol 8 [cytosol] + Dimethyl sulfoxide [periplasm] => 2-Demethylmenaquinone 8 [cytosol] + Dimethyl sulfide [periplasm] + H2O [periplasm]
   Genes: torZ and torY
   MetaNetX MNXR97532

47. Hydrogenase (Demethylmenaquinone-8: 2 protons) (periplasm) (HYD3pp), EC 1.18.99.1
   2-Demethylmenaquinone 8 [cytosol] + Hydrogen [cytosol] + 2 H+ [cytosol] => 2-Demethylmenaquinol 8 [cytosol] + 2 H+ [periplasm]
   Genes: (hyaB and hyaC and hyaA) or (hybC and hybO and hybA and hybB)
   MetaNetX MNXR100755

48. Trimethylamine N-oxide reductase (demethylmenaquinol 8) (TMAOR2)
   2-Demethylmenaquinol 8 + H+ + Trimethylamine N-oxide => 2-Demethylmenaquinone 8 + H2O + Trimethylamine  (cytosol)
   Genes: dmsB and dmsC and dmsA
   Rhea 30583, 30586; MetaNetX MNXR104880

49. NADH dehydrogenase (demethylmenaquinone-8 & 3 protons) (periplasm) (NADH18pp), EC 1.6.5.3
   2-Demethylmenaquinone 8 [cytosol] + 4 H+ [cytosol] + NADH [cytosol] => 2-Demethylmenaquinol 8 [cytosol] + 3 H+ [periplasm] + NAD+ [cytosol]
   Genes: nuoK and nuoM and nuoF and nuoH and nuoL and nuoA and nuoN and nuoB and nuoG and nuoI and nuoC and nuoJ and nuoE
   MetaNetX MNXR101866

50. Trimethylamine N-oxide reductase (demethylmenaquinol 8) (periplasm) (TMAOR2pp)
   2-Demethylmenaquinol 8 [cytosol] + H+ [periplasm] + Trimethylamine N-oxide [periplasm] => 2-Demethylmenaquinone 8 [cytosol] + H2O [periplasm] + Trimethylamine [periplasm]
   Genes: (torA and torC) or (torZ and torY)
   MetaNetX MNXR104881

51. NADH dehydrogenase (demethylmenaquinone-8 & 0 protons) (NADH9)
   2-Demethylmenaquinone 8 + H+ + NADH => 2-Demethylmenaquinol 8 + NAD+  (cytosol)
   Genes: ndh or wrbA or kefF or yieF
   Rhea 30509, 30510; MetaNetX MNXR101876

52. NADPH Quinone Reductase (2-Demethylmenaquinone-8) (NADPHQR4)
   2-Demethylmenaquinone 8 + H+ + NADPH => 2-Demethylmenaquinol 8 + NADP+  (cytosol)
   Genes: mdaB
   Rhea 30511, 30513; MetaNetX MNXR101893

Genes: atpI, atpC, atpG, atpH, atpA, atpD, atpB, atpF, atpE, caiB, caiC, caiD, appC, appB, cydB, cydA, cydX, cyoA, cyoB, cyoD, cyoC, ynfG, ynfH, ynfF, ynfE, dmsB, dmsC, dmsA, torZ, torY, fdoH, fdoG, fdoI, fdnG, fdnI, fdnH, glpC, glpB, glpA, glpD, gcd, yliI, hyaB, hyaC, hyaA, hybC, hybO, hybA, hybB, hycD, hycC, hycB, hycF, hycE, hycG, dld, ykgG, ykgE, ykgF, lldD, ndh, yieF, kefF, wrbA, nuoK, nuoM, nuoF, nuoH, nuoL, nuoA, nuoN, nuoB, nuoG, nuoI, nuoC, nuoJ, nuoE, mdaB, sthA, narY, narZ, narW, narV, narG, narI, narJ, narH, nirD, nirB, poxB, ppk, ygiN, sdhC, sdhD, sdhA, sdhB, pntB, pntA, torA, torC, trxB, trxA, trxC